# Protein nagD (nagD, b0675, UniProt P0AF24)

Organism: Escherichia coli K-12 MG1655
EC: 3.1.3.5
Location: Cytoplasmic
General function: Carbohydrate transport and metabolism

## Reactions
A 5'-ribonucleotide + Water => a ribonucleoside + Inorganic phosphate

## Metabolites
Inorganic phosphate; Water

## Gene Ontology
Function: catalytic activity; hydrolase activity
Process: metabolic process

## References
PMID 9278503, PMID 16738553, PMID 8905232, PMID 2190615, PMID 2668691